MetaCyc pathway: dolabralexins biosynthesis

5 reactions in ModelSEED biochemistry, ordered through shared intermediates.

1. rxn01490 | ent-Copalyl-diphosphate lyase | Geranylgeranyl diphosphate => Copalyl diphosphate | EC 5.5.1.13
2. rxn48308 | unnamed reaction | Copalyl diphosphate => PPi + (4aS,4bR,7S,8aR,10aS)-7-ethenyl-4b,7,10a-trimethyl-1-methylidene-decahydrophenanthrene | EC 4.2.3.fr
3. rxn46050 | unnamed reaction | O2 + Reduced flavin + (4aS,4bR,7S,8aR,10aS)-7-ethenyl-4b,7,10a-trimethyl-1-methylidene-decahydrophenanthrene <=> H2O + H+ + Flavin + 15,16-epoxydolabrene
4. rxn43681 | unnamed reaction | O2 + Reduced flavin + 15,16-epoxydolabrene <=> H2O + H+ + Flavin + 3beta-hydroxy-15,16-epoxydolabrene | EC 1.14.14.cd
5. rxn43932 | unnamed reaction | H2O + 3beta-hydroxy-15,16-epoxydolabrene <=> 3beta,15,16-trihydroxydolabrene

Classes: Diterpenoid Biosynthesis; Terpenoid Biosynthesis; Secondary Metabolite Biosynthesis